ST3GAL4, ST3 beta-galactoside alpha-2,3-sialyltransferase 4 (Homo sapiens)

Lipid-related gene in the LIPID MAPS Proteome Database (LMP001000). Gene ID 6484. UniProt Q11206.

Synonyms: CGS23; NANTA3; SAT3; SIAT4; SIAT4C; ST3GalIV; STZ
Alternate names: CMP-N-acetylneuraminate-beta-galactosamide-alpha-2,3-sialyltransferase 4; ST-4; SAT-3; SIAT4-C; ST3GalA.2; gal-NAc6S; alpha 2,3-ST 4; alpha 2,3-sialyltransferase IV; alpha-3-N-acetylneuraminyltransferase; beta-galactoside alpha-2,3-sialyltransferase 4; gal-beta-1,4-GalNAc-alpha-2,3-sialyltransferase; sialyltransferase 4C (beta-galactoside alpha-2,3-sialytransferase); sialyltransferase 4C (beta-galactosidase alpha-2,3-sialytransferase)
Map Location: 11q24.2
EC Number: 2.4.99.-
Summary: This gene encodes a member of the glycosyltransferase 29 family, a group of enzymes involved in protein glycosylation. The encoded protein is targeted to Golgi membranes but may be proteolytically processed and secreted. The gene product may also be involved in the increased expression of sialyl Lewis X antigen seen in inflammatory responses. Multiple transcript variants encoding different isoforms have been found for this gene. [provided by RefSeq, Dec 2011]
Catalytic Activity: CMP-N-acetylneuraminate + beta-D-galactosyl- 1,4-N-acetyl-D-glucosaminyl-glycoprotein = CMP + alpha-N- acetylneuraminyl-2,3-beta-D-galactosyl-1,4-N-acetyl-D- glucosaminyl-glycoprotein.
Function: It may catalyze the formation of the NeuAc-alpha-2,3- Gal-beta-1,3-GalNAc- or NeuAc-alpha-2,3-Gal-beta-1,3-GlcNAc- sequences found in terminal carbohydrate groups of glycoproteins and glycolipids. It may be involved in the biosynthesis of the sialyl Lewis X determinant. Also acts on the corresponding 1,3- galactosyl derivative.
Pathway: Protein modification; protein glycosylation.
Ptm: The soluble form derives from the membrane form by proteolytic processing.
Similarity: Belongs to the glycosyltransferase 29 family.
Subcellular Location: Golgi apparatus, Golgi stack membrane; Single-pass type II membrane protein. Secreted. Note=Membrane- bound form in trans cisternae of Golgi. Secreted into the body fluid.
Tissue Specificity: Highly expressed in adult placenta, ovary and testes.
Reactome pathways: Keratan sulfate biosynthesis; Pre-NOTCH Processing in Golgi; Sialic acid metabolism; Termination of O-glycan biosynthesis
GO function: beta-galactoside (CMP) alpha-2,3-sialyltransferase activity (TAS); monosialoganglioside sialyltransferase activity (IEA)
GO process: carbohydrate metabolic process (TAS); cellular protein metabolic process (TAS); cognition (IMP); glycosaminoglycan metabolic process (TAS); keratan sulfate biosynthetic process (TAS); keratan sulfate metabolic process (TAS); O-glycan processing (TAS); post-translational protein modification (TAS); protein N-linked glycosylation via asparagine (TAS); sialylation (TAS); small molecule metabolic process (TAS)
GO component: extracellular vesicular exosome (IDA); Golgi membrane (TAS); integral component of Golgi membrane (IEA); membrane (IDA)
Domains: Glycosyl transferase, family 29; Sialyltransferase